Causal activity model. Organism: Homo sapiens.

1. receptor ligand activity, enabled by TAC3 [PMID 37391393]
   input: TACR3 [PMID 37391393]
   occurs in: extracellular region [PMID 17437961]
   part of: adenylate cyclase-activating G protein-coupled receptor signaling pathway [GO_REF:0000024]
   directly positively regulates (+) step 2 (TACR3 neuromedin K receptor activity) [PMID 37391393]
2. neuromedin K receptor activity, enabled by TACR3 [PMID 37391393]
   input: GNAS [PMID 22985858]
   occurs in: plasma membrane [PMID 37968728]
   part of: adenylate cyclase-activating G protein-coupled receptor signaling pathway [GO_REF:0000024]
   directly positively regulates (+) step 3 (GNAS G protein activity) [PMID 22985858]
3. G protein activity, enabled by GNAS [PMID 10200251]
   occurs in: cytoplasmic side of plasma membrane [PMID 12135370]
   part of: adenylate cyclase-activating G protein-coupled receptor signaling pathway [PMID 10200251]

Gene products: GNAS, TAC3, TACR3

Model: Neuromedin K (Neurokinin B/NKB) binding to its receptor (TACR3/NK3R) triggers adenylate cyclase-activating G protein-coupled receptor signaling pathway (Human)